GDP-fucose transporter 1 (gene SLC35C1, UniProt Q96A29, HMDBP13571); also called Solute carrier family 35 member C1

Organism: Homo sapiens
Specific function: Involved in GDP-fucose import from the cytoplasm into the Golgi lumen.
Domains: TPT (PF03151)

Associated metabolites:
GDP-fucose

Gene Ontology:
Biological process: lipid glycosylation; carbohydrate transport; negative regulation of Notch signaling pathway; protein O-linked fucosylation; GDP-fucose import into Golgi lumen
Cellular component: integral to membrane; Golgi membrane; Golgi apparatus
Molecular function: antiporter activity; GDP-fucose transmembrane transporter activity

References:
PMID 14702039, PMID 15489334, PMID 16554811, PMID 11326279, PMID 11326280